Reaction: NADH (MNXM10) + H(+) (MNXM1) + S-formylbacillithiol (MNXM818516) = S-(hydroxymethyl)bacillithiol (MNXM818515) + NAD(+) (MNXM8)
Mass and charge balanced.

The same reaction in each source database:
- MetaCyc: S-(hydroxymethyl)bacillithiol + NAD+ => S-formylbacillithiol + NADH + H+
- ModelSEED: NAD + S-(hydroxymethyl)bacillithiol = NADH + H+ + S-formylbacillithiol

Names: S-(hydroxymethyl)mycothiol dehydrogenase
EC numbers: 1.1.1.306 (S-(hydroxymethyl)mycothiol dehydrogenase)
Source identifiers: MetaCyc RXN-18814, ModelSEED rxn44708
MetaNetX MNXR185889
